aphidicolin, aphidicolan-16β-ol, 3-deoxyaphidicolin, 17-deoxyaphidicolin biosynthetic gene cluster from Phoma betae (MIBiG BGC0000676)

Organism: Phoma betae (NCBI taxon 1979465)
Biosynthetic class: terpene, Diterpene (synthases PbGGS)
Locus: AB114137.1. Evidence linking the locus to the compound: Heterologous expression
Annotation: completeness complete, quality questionable.

Compounds
- aphidicolin: C20H34O4, 338.2457 Da; SMILES [H][C@]12C[C@]3([H])C[C@]1(CC[C@]3(O)CO)[C@@]1(C)CC[C@@H](O)[C@@](C)(CO)[C@]1([H])CC2; bioactivity: inhibitor; database ids npatlas:NPA010945, pubchem:457964, chebi:2766, chembl:CHEMBL29711, chemspider:10280269
- aphidicolan-16β-ol: C20H34O, 290.2610 Da; SMILES C[C@]12CCCC([C@@H]1CC[C@@H]3[C@@]24CC[C@@]([C@@H](C3)C4)(C)O)(C)C; database ids pubchem:443480, chebi:29519, chemspider:23106949
- 3-deoxyaphidicolin: C20H34O3, 322.2508 Da; SMILES [H][C@]12C[C@]3([H])C[C@]1(CC[C@]3(O)CO)[C@@]1(C)CCC[C@@](C)(CO)[C@]1([H])CC2; database ids npatlas:NPA01381, pubchem:135046, chemspider:119001
- 17-deoxyaphidicolin: C20H34O3, 322.2508 Da; SMILES C[C@@]1(CO)[C@H](O)CC[C@@]2(C)[C@@]1([H])CC[C@]3([H])[C@]2(CC[C@@]4(C)O)C[C@@]4([H])C3

Genes, in cluster order
- PbGGS (BAD29970.1): geranylgeranyldiphosphate synthase. role: precursor biosynthesis (shown by activity assay); domains fung_ggpps
- ACS (BAD29971.1): aphidicolan-16b-ol synthase. role: scaffold biosynthesis (shown by activity assay)
- PbP450-1 (BAD29972.1): P450 monooxygenase 1. role: tailoring (shown by activity assay); domains p450
- PbTP (BAD29973.1): transporter protein. role: transport
- PbP450-2 (BAD29974.1): P450 monooxygenase 2. role: tailoring (shown by activity assay); domains p450
- PbTF (BAD29975.1): transcription factor. role: regulation

References: PMID 14745177